puromycin biosynthesis (MetaCyc pathway)

10 reactions in ModelSEED biochemistry, ordered through shared intermediates.

1. ATP + NAD <=> NADH + H+ + 3'-Keto-3'-deoxy-ATP
  R05668, rxn03938; EC 1.-.-.-
2. 3'-amino-3'-deoxy ATP => 3'-Keto-3'-deoxy-ATP
  RXN-9445.c, rxn25574
3. H2O + 3'-amino-3'-deoxy ATP => PPi + H+ + 3'-Amino-3'-deoxy-AMP
  RXN-9446.c, rxn25575; dG'0 -9.5 +/- 1.6 kcal/mol (dGPredictor)
4. H2O + 3'-Amino-3'-deoxy-AMP => Phosphate + 3'-amino-3'-deoxy adenosine
  RXN-9447.c, rxn25576; dG'0 -4.4 +/- 0.3 kcal/mol (eQuilibrator)
5. L-Tyrosine + 3'-amino-3'-deoxy adenosine <=> H2O + N6,N6,O-tridemethylpuromycin
  RXN-9448.c, rxn25577
6. Acetyl-CoA + N6,N6,O-tridemethylpuromycin <=> CoA + H+ + N-acetyl-N6,N6,O-tridemethylpuromycin
  RXN-9449.c, rxn25578; dG'0 -3.9 +/- 0.6 kcal/mol (eQuilibrator)
7. S-Adenosyl-L-methionine + N-acetyl-N6,N6,O-tridemethylpuromycin <=> S-Adenosyl-homocysteine + H+ + N-acetyl-N6,O-didemethylpuromycin
  RXN-9450.c, rxn25580
8. S-Adenosyl-L-methionine + N-acetyl-N6,O-didemethylpuromycin <=> S-Adenosyl-homocysteine + H+ + N-Acetyl-O-demethylpuromycin
  RXN-9451.c, rxn25581
9. S-Adenosyl-L-methionine + N-Acetyl-O-demethylpuromycin <=> S-Adenosyl-homocysteine + H+ + N-Acetylpuromycin
  R05676, rxn03946; EC 2.1.1.38
10. H2O + N-Acetylpuromycin <=> Acetate + Puromycin
  R05677, rxn03947; dG'0 -3.3 +/- 0.6 kcal/mol (eQuilibrator)

Classes: Antibiotic Biosynthesis; Secondary Metabolite Biosynthesis